Reaction: GTP + MobA-M1-M2 <-> Enzyme-ligand complex (SABIO-RK)

Also curated for: Escherichia coli EC 2.7.7.77 molybdenum cofactor guanylyltransferase (PMID 21081498).